Sodium fluoroacetate
KEGG compound C18588
Also called: Sodium monofluoroacetate

## Properties
* Formula: C2H2FO2. Na
* Exact mass: 99.9937
* Mol weight: 100.02

## Classification
* Pesticides > Pesticides > Rodenticides > Organofluorine rodenticides

## Cross-references
* CAS: 62-74-8
* PubChem: 124489262
* ChEBI: 38699
